Regulated entity: H3Y2
Type: protein
Organism: Homo sapiens
Identifier: P0DPK5
Protein name: Histone H3.X

Curated causal relations that act on it:
- SLBP (Histone RNA hairpin-binding protein) increases the expression of H3Y2 by translation regulation.
  Evidence (PMID 19155325; Homo sapiens, U2-OS cell): Synthesis of mature histone mRNA requires only a single processing reaction: an endonucleolytic cleavage between a conserved stem-loop and a purine-rich downstream element to form the 3' end. The stem-loop binding protein (SLBP) is required for processing, and following processing, histone mRNA is transported to the cytoplasm, where SLBP participates in translation of the histone mRNA We used radiolabeled probes generated by PCR targeting the open reading frame (ORF) to detect histones H2A, H2B, H3, H4, and H1 and used 7SK snRNA as a loading control (Fig. 2A). The abundance of histone H2A, H2B, H3, and H4 mRNAs is reduced to 37% to 70% of control levels in the SLBP knockdown cells when compared to the C2 control.
- KAT2A (Histone acetyltransferase KAT2A) down-regulates the activity of H3Y2 by acetylation at Lys10 (RTKQTARkATAWQAP); acting in SAGA complex.
  Evidence (PMID 34811519; Homo sapiens; Acetlyation of H3 causes transcriptional activation, thus has an inhibitory role on H3): The HAT module within the SAGA and ADA complexes acetylates histone H3, mainly on residues K9 and K14.
- KAT2B (Histone acetyltransferase KAT2B) down-regulates the activity of H3Y2 by acetylation at Lys10 (RTKQTARkATAWQAP); acting in SAGA complex.
  Evidence (PMID 34811519; Homo sapiens; Acetlyation of H3 causes transcriptional activation, thus has an inhibitory role on H3): The HAT module within the SAGA and ADA complexes acetylates histone H3, mainly on residues K9 and K14.
- SAGA complex (complex: ATXN7, SUPT3H, TADA3, TAF5L, SUPT7L, TAF10, ATXN7L3, TAF1A, TAF12, TAF9, TAF2, TAF8, TADA2B, SUPT20H, KAT2A, KAT2B, TADA1, SGF29, ENY2, USP22, TRRAP, TAF6L) down-regulates the activity of H3Y2 by acetylation at Lys10 (RTKQTARkATAWQAP).
  Evidence (PMID 34811519; Homo sapiens; Acetlyation of H3 causes transcriptional activation, thus has an inhibitory role on H3): The HAT module within the SAGA and ADA complexes acetylates histone H3, mainly on residues K9 and K14.
- Sin3B_complex (complex: SIN3B, HDAC1, PHF12, MORF4L1) down-regulates the activity of H3Y2 by binding.
  Evidence (PMID 21041488; Homo sapiens): We report here the identification of a mammalian complex containing the corepressor Sin3B, the histone deacetylase HDAC1, Mrg15, and the PHD finger-containing Pf1 and show that this complex plays important roles in regulation of transcription. Sin3B, Pf1, Mrg15, and HDAC1 associate within a stable complex that binds H3K4me3/H3K36me3-enriched nucleosomes. We identify mammalian Pf1, a PHD finger protein, as a homologue of Rco1, and show that all four components, Sin3B, HDAC1, Mrg15, and Pf1, can form a stable complex, which is recruited downstream of the transcriptional start site through complex interactions with histones. these results indicate that the Pf1/Sin3B-containing complex is recruited at discrete sites within actively transcribed loci, likely through its interaction with H3K4me3/H3K36me3-enriched chromatin.